DuP 697
Homo sapiens, Comparative Toxicogenomics Database, MeSH C064874

DuP 697 results in increased expression of protein:
- TNFRSF10A, TNFRSF10B (PMID 15572759)

DuP 697 results in decreased activity of protein:
- PTGS2 (PMID 25451575)

DuP 697 affects the secretion of protein:
- VEGFA (PMID 15705899)

Interactions in context:
- DuP 697 inhibits the reaction [Arachidonic Acid results in increased activity of PTGS1 protein] (PMID 21163909)

Effects on cell and tissue processes:
- DuP 697 results in increased apoptotic process, in Lung, Cell Line, Tumor (PMID 15572759)
- TNFRSF10B protein affects the reaction [DuP 697 results in increased apoptotic process], in Lung, Cell Line, Tumor (PMID 15572759)
- [DuP 697 co-treated with Tretinoin] results in increased cell death, in Lung, Cell Line, Tumor (PMID 26498558)
